Pathway figure: Plant cyanogenic glycoside and glucosinolate synthetic pathway (top) and bacterial aldoxime-nitrile pathway (bottom), initiating from l-Phe
Paper: Biosynthetic Pathway for the Cyanide-Free Production of Phenylacetonitrile in Escherichia coli by Utilizing Plant Cytochrome P450 79A2 and Bacterial Aldoxime Dehydratase. Yuta Miki, et al. Appl Environ Microbiol. 2014 Nov;80(21):6828-6836. PMC4249030, FIG 1

Caption: Plant cyanogenic glycoside and glucosinolate synthetic pathway (top) and bacterial aldoxime-nitrile pathway (bottom), initiating from l-Phe. E,Z-PAOx, E,Z-phenylacetaldoxime; PAN, phenylacetonitrile; MAN, R,S-mandelonitrile; FMO, flavin-containing monooxygenase. The involvement of FMO (bottom, dashed arrow) was predicted by the recent studies of S. coelicolor FMO acting on l-Trp (). The pathways used for the production of PAN in this study are shown in gray boxes.
